Variant: AGRP mutation
KEGG variant 181v1, Homo sapiens
Type: Loss of function
Gene: AGRP  agouti-related protein precursor

Variations:
- mutations; OmimVar: 602311

Networks:
- Neuroactive ligand signaling (nt06544)

Diseases:
- Genetic obesity (H02106)

References:
- Marks DL et al. Ala67Thr polymorphism in the Agouti-related peptide gene is associated with inherited leanness in humans. Am J Med Genet A 126A:267-71 (2004) PMID:15054840
